# Calyx;Cell Junctions;Connecting piece;End piece;Perinuclear theca
Organism: Homo sapiens
Source: HPA subcellular, additional location

Members (4):
1. CAMK2A, CAMK2B, CAMK2D, CAMK2G